Decroly1982_Enzymatic_Oscillator (BioModels BIOMD0000000319)

Organism: cellular organisms
Publication: PMID 6960354
Annotated as: GO:0007622

This is the scaled model described in the article:
Birhythmicity, chaos, and other patterns of temporal self-organization in a multiply regulated biochemical system
Olivier Decroly, Albert Goldbeter, Proc Natl Acad Sci USA 1982 79:6917-6921; PMID:6960354;
Abstract:
We analyze on a model biochemical system the effect of a coupling between two instability-generating mechanisms. The system considered is that of two allosteric enzymes coupled in series and activated by their respective products. In addition to simple periodic oscillations, the system can exhibit a variety of new modes of dynamic behavior; coexistence between two stable periodic regimes (birhythmicity), random oscillations (chaos), and coexistence of a stable periodic regime with a stable steady state (hard excitation) or with chaos. The relationship between these patterns of temporal self-organization is analyzed as a function of the control parameters of the model. Chaos and birhythmicity appear to be rare events in comparison with simple periodic behavior. We discuss the relevance of these results with respect to the regularity of most biological rhythms.
The parameters q1 = 50 and q2 = 0.02 are explicitely included as the stoichiometric coefficients of beta and gamma in the reactions r2 and r3, respectively. Parameter values and initial conditions [ks=1.99/sec, alpha(0)=29.19988, beta(0)=188.8, gamma(0)=0.3367] are for the chaotic regime presented in the upper-curve of Figure 3b.

Compartments: cell (size 1) GO:0005622

Species
- alpha: initial 29.1999
- beta: initial 188.8
- gamma: initial 0.3367

Reactions
1. r1 (biochemical reaction): (nothing) => alpha
   rate = v_Km1
   with v_Km1 = 0.45 per sec
2. r2 (biochemical reaction): alpha => 50 beta
   rate = sigma1 * alpha * (1 + alpha) * (1 + beta)^2 / (L1 + (1 + alpha)^2 * (1 + beta)^2)
   with L1 = 5e+08, sigma1 = 10 per sec
   GO:0003824
3. r3 (biochemical reaction): beta => 0.02 gamma
   rate = sigma2 * beta * (1 + d * beta) * (1 + gamma)^2 / (L2 + (1 + d * beta)^2 * (1 + gamma)^2)
   with L2 = 100, d = 0, sigma2 = 10 per sec
   GO:0003824
4. r4 (degradation): gamma => (nothing)
   rate = ks * gamma
   with ks = 1.99 per sec